# hsa-miR-4463

Organism: Homo sapiens
Source: miRTarBase
Content: experimentally tested microRNA to target interactions; genes are those of the organism named

Repressed targets with strong evidence (1):
- PPP1R12B (protein phosphatase 1 regulatory subunit 12B): Luciferase reporter assay, Western blotting, qRT-PCR (site AGGCA-CACUGAUAGUUUA); PMID 35064454

Weak evidence from HITS-CLIP, PMID 23313552 (4):
- THAP6 (THAP domain containing 6)
- SLC10A6 (solute carrier family 10 member 6)
- LONRF3 (LON peptidase N-terminal domain and ring finger 3)
- SOX12 (SRY-box transcription factor 12)

Weak evidence from HITS-CLIP, PMID 23824327 (5):
BRMS1L, KIAA0586, KLHL27, QNG1, RSBN1L

Weak evidence from HITS-CLIP, PMID 27418678 (2):
GRM3, NXPE3

Weak evidence from PAR-CLIP, PMID 20371350 (8):
SLC6A9, ABITRAM, GPR173, ENSA, TBC1D4, GFPT1, MAP1B, CAV1

Weak evidence from PAR-CLIP, PMID 21572407 (7):
ARGLU1 CC2D2A HIF1A PPIC PURB SERPINH1 WNK3

Weak evidence from PAR-CLIP, PMID 22012620 (7):
- RBM43 (RNA binding motif protein 43)
- ZNF772 (zinc finger protein 772)
- FKBP15 (FKBP prolyl isomerase family member 15)
- MLEC (malectin)
- KLRD1 (killer cell lectin like receptor D1)
- INIP (INTS3 and NABP interacting protein)
- KY (kyphoscoliosis peptidase)

Weak evidence from PAR-CLIP, PMID 22100165 (1):
RYBP

Weak evidence from PAR-CLIP, PMID 22291592 (4):
TBC1D19, SH3BP5, ZNF736, RTKN

Weak evidence from PAR-CLIP, PMID 23446348 (10):
- TRIM72 (tripartite motif containing 72)
- SFT2D2 (SFT2 domain containing 2)
- FRK (fyn related Src family tyrosine kinase)
- KRTAP5-6 (keratin associated protein 5-6)
- INTU (inturned planar cell polarity protein)
- CDKN1B (cyclin dependent kinase inhibitor 1B)
- PTAFR (platelet activating factor receptor)
- BTLA (B and T lymphocyte associated)
- GNL3L (G protein nucleolar 3 like)
- THAP1 (THAP domain containing 1)

Weak evidence from PAR-CLIP, PMID 23592263 (15):
- SEPTIN8 (septin 8)
- UQCRH (ubiquinol-cytochrome c reductase hinge protein)
- MID1IP1 (MID1 interacting protein 1)
- IFNLR1 (interferon lambda receptor 1)
- CHAC1 (ChaC glutathione specific gamma-glutamylcyclotransferase 1)
- CAD (carbamoyl-phosphate synthetase 2, aspartate transcarbamylase, and dihydroorotase)
- G3BP1 (G3BP stress granule assembly factor 1)
- BMP2 (bone morphogenetic protein 2)
- HES7 (hes family bHLH transcription factor 7)
- SPATA6 (spermatogenesis associated 6)
- ASXL1 (ASXL transcriptional regulator 1)
- UHMK1 (U2AF homology motif kinase 1)
- C5orf22 (chromosome 5 open reading frame 22)
- POTED (POTE ankyrin domain family member D)
- GPR20 (G protein-coupled receptor 20)

Weak evidence from PAR-CLIP, PMID 24398324 (2):
- HAT1 (histone acetyltransferase 1)
- TSKU (tsukushi, small leucine rich proteoglycan)

Weak evidence from PAR-CLIP, PMID 26701625 (11):
MLLT1, FXR1, BRWD1, PTPA, PPIP5K1, JADE2, KLHDC10, EGR3, GIPC1, CHD3, PLEKHM1

Weak evidence from PAR-CLIP, PMID 27292025 (9):
PDCL, ASAP1, YPEL4, MRPS21, CRK, GRHL2, TMED4, DOCK11, MOGAT3
